MNXR99775: Alpha-1,2-mannosyltransferase (doldpglcnacglcnacman(manmanman)manmanman)

Reaction: PP-Dol(-a1)GlcNAc(4-b1)GlcNAc(4-b1)Man[(6-a1)Man(3-a1)Man(2-a1)Man](3-a1)Man(2-a1)Man(2-a1)Man + Dolichol phosphate = PP-Dol(-a1)GlcNAc(4-b1)GlcNAc(4-b1)Man[(6-a1)Man(3-a1)Man](3-a1)Man(2-a1)Man(2-a1)Man + Dolichyl phosphate D mannose
Not balanced or not checked.
Compounds:
- PP-Dol(-a1)GlcNAc(4-b1)GlcNAc(4-b1)Man[(6-a1)Man(3-a1)Man(2-a1)Man](3-a1)Man(2-a1)Man(2-a1)Man (MNXM148447; biggM:doldpglcnacglcnacman_manmanman_manmanman)
- Dolichol phosphate (MNXM51499; hmdb:HMDB0006353), C15H29O4P, charge 0, SMILES CC(C)=CCC/C(C)=C/CCC(C)CCOP(=O)(O)O
- PP-Dol(-a1)GlcNAc(4-b1)GlcNAc(4-b1)Man[(6-a1)Man(3-a1)Man](3-a1)Man(2-a1)Man(2-a1)Man (MNXM148448; biggM:doldpglcnacglcnacman_manman_manmanman)
- Dolichyl phosphate D mannose (MNXM733603; biggM:dolmanp)

The same reaction in each source database:
- BiGG G12MT3 (Alpha-1,2-mannosyltransferase (doldpglcnacglcnacman(manmanman)manmanman)): H+ + Dolichol phosphate C15H27O4P + PP-Dol(-a1)GlcNAc(4-b1)GlcNAc(4-b1)Man[(6-a1)Man(3-a1)Man(2-a1)Man](3-a1)Man(2-a1)Man(2-a1)Man = PP-Dol(-a1)GlcNAc(4-b1)GlcNAc(4-b1)Man[(6-a1)Man(3-a1)Man](3-a1)Man(2-a1)Man(2-a1)Man + Dolichyl phosphate D mannose C21H38O9P
